(31R)-8-ethyl-12-methylbacteriochlorophyllide c (cpd33612) in ModelSEED biochemistry

formula C34H35MgN4O4, charge -1, mass 586.972; SMILES CCC1=C(C)C2=Cc3c([C@@H](C)O)c(C)c4[n]3[Mg]35<-[N]2=C1C=c1c(C)c2c([n]13)=C(CC2=O)C1=[N]->5C(=C4C)[C@@H](C)[C@@H]1CCC(=O)[O-]

MetaCyc CPD-18858

Formed in:
- S-Adenosyl-L-methionine + (31R)-8-ethyl-12-methylbacteriochlorophyllide d <=> S-Adenosyl-homocysteine + H+ + (31R)-8-ethyl-12-methylbacteriochlorophyllide c (rxn47469)
Consumed in:
- H2O + S-Adenosyl-L-methionine + (31R)-8-ethyl-12-methylbacteriochlorophyllide c <=> L-Methionine + H+ + 5'-Deoxyadenosine + (31R)-8-ethyl-71-12-methylbacteriochlorophyllide c (rxn40675)
- H+ + Farnesyldiphosphate + (31R)-8-ethyl-12-methylbacteriochlorophyllide c <=> PPi + (31R)-8-ethyl-12-methylbacteriochlorophyll c (rxn43281)
- H2O + 2 S-Adenosyl-L-methionine + (31R)-8-ethyl-12-methylbacteriochlorophyllide c <=> 2 L-Methionine + 2 H+ + 2 5'-Deoxyadenosine + (31R)-8-ethyl-12-methylbacteriochlorophyllide e (rxn46569)